Organism: Methanosphaerula palustris (strain ATCC BAA-1556 / DSM 19958 / E1-9c)

Member: Probable cyclic pyranopterin monophosphate synthase, gene moaC (Mpal_2530), UniProt B8GEZ7, EC 4.6.1.17
  (8S)-3',8-cyclo-7,8-dihydroguanosine 5'-triphosphate = cyclic pyranopterin phosphate + diphosphate [RHEA:49580]
  Function: Catalyzes the conversion of (8S)-3',8-cyclo-7,8-dihydroguanosine 5'-triphosphate to cyclic pyranopterin monophosphate (cPMP).
  Evidence for the pathway: by sequence model

Pathway: molybdopterin biosynthesis (cofactor biosynthesis) in Methanosphaerula palustris (strain ATCC BAA-1556 / DSM 19958 / E1-9c).
